References for The Biomimetic Potassium Ion-selective Nanopore (K+ NP) Family (TC 1.D.187)
============================================================

Acar, E.T., S.F. Buchsbaum, C. Combs, F. Fornasiero, and Z.S. Siwy. (2019). Biomimetic potassium-selective nanopores. Sci Adv 5: eaav2568.